A compound

[Properties]
  Formula: C33H50N5O9P
  Exact mass: 691.3346
  Mol weight: 691.75

[Reactions]
  ATP + 17-(4-Hydroxyphenyl)heptadecanoate <=> Diphosphate + this compound (R11537, EC 6.2.1.51)
  this compound + Acyl-carrier protein <=> AMP + 17-(4-Hydroxyphenyl)heptadecanoyl-[acp] (R11923, EC 6.2.1.51)

This compound is 17-(4-Hydroxyphenyl)heptadecanoyl adenylate.
KEGG compound C21445

[Cross-references]
  PubChem: 329728068
